CXCL13: innate immunity interactions
Curated in InnateDB. Organism: Homo sapiens.

CXCL13 physically associates with CXCR3 (physical association; CXCR3 DNA). scintillation proximity assay, pro-B cell, peripheral blood, PMID 11554781